SPRY domain-containing SOCS box protein 2
KEGG ortholog K10344
Symbol: SPSB2, SSB2

## Functional classification
  KEGG Orthology (KO) > Brite Hierarchies > Protein families: genetic information processing > Ubiquitin system
  Ubiquitin system > Ubiquitin ligases (E3) > Multi subunit type E3 > Cul5 complex > Target recognizing subunit

## Genes in model organisms
  Homo sapiens (human): SPSB2
  Mus musculus (house mouse): Spsb2
  Rattus norvegicus (rat): Spsb2

## References
  Kamura T et al. VHL-box and SOCS-box domains determine binding specificity for Cul2-Rbx1 and Cul5-Rbx2 modules of ubiquitin ligases. Genes Dev 18:3055-65 (2004) doi:10.1101/gad.1252404
